Dengue Infection - Recent Advances in Disease Pathogenesis in the Era of COVID-19
Dengue Infection - Recent Advances in Disease Pathogenesis in the Era of COVID-19. Yean Kong Yong, et al. Front Immunol. 2022;13:889196. PMC9299105, F4

Interplay between NS1, inflammasome activation, complement activation, autoreactive antibodies and cytokine storm in endothelial dysfunction. 1) DENV and NS1 can directly activate CS, the excessive conversion of C3, C4 and C5 to their active forms C3b, C4b and C5b will inevitably cause increased level of C3a, C4a and C5a (anaphylatoxin). Large amount of anaphylatoxin will cause aberrant activation of mast cells and release massive amount of histamine, along with other pro-inflammatory cytokines, leading to increase of the vascular permeability and vascular leakage. 2) anti-NS1-specific IgM and IgG have been found circulating in the blood stream forming immune complexes with the both forms of NS1 proteins. While mNS1 is expressed on DENV infected cells, the circulating sNS1 can subsequently bind to surface of infected or uninfected cells via heparan sulfate and chondroitin sulfate E (). These antibodies will then bind to NS1 and leading complement-dependent lysis of cell and antibody-dependent cellular cytotoxicity, damaging the endothelial layer and leading to vascular leakage (). 3) Secretion of IL-1β, IL-18 and HMGB1 results from NLRP3 inflammasome activation. 4) In the circulation, IL-1β and IL-18 binds to their cognate receptors (IL-1R1/acP and IL-18Rα/β) expressed on the surface of endothelial cells to activate intracellular signaling molecules, involving MyD88, IL-1 receptor-associated kinase 1/4 (IRAK1/4), and TNF receptor-associated factor (TRAF), which entails in NF-κB activation. NS1 can also activate the NF-κB signaling pathway via TLR4. The activation of NF-κB signaling pathway increases the secretion of pro-inflammatory cytokines and chemokines to mediate leukocyte adhesion and extravasation (diapedesis). Additionally, the binding of HMGB1 to the RAGE receptor leads to the downstream activation of p38 MAP kinase, resulting in phosphorylation of the actin-binding protein Hsp27 and caldesmon, which causes actin stress fibers to form, cytoskeletal remodeling, and endothelial contraction. All these reactions increase endothelial permeability by altering cell contractility and disruption of intercellular junctions. Given the ability of IL-18 to induce the production of various pro-inflammatory mediators including TLR4 and RAGE via activation of NFκ-B signaling (, , ), their higher expression will condition the endothelial cells to be more responsive to stimulation by NS1 and HMGB1, to further magnify inflammation and vascular permeability.

Possible Homo sapiens genes, matched automatically to the figure's text: CDH5, HMGB1, IL16, IL1R1, MYD88, TLR4, NLRP3, IL18, IRAK1, IRAK4, TRAF6
Possible Mus musculus genes, matched automatically to the figure's text: Cdh5, Hmgb1, Il16, Myd88, Tlr4, Nlrp3, Il18, Irak1, Irak4, Traf6
